BACH2 (Homo sapiens): relations recorded in PhosphoSitePlus

BACH2 has its phosphorylation controlled by RPS6KB1 [PMID 17018862, 36448459].